Type: protein
Organism: Homo sapiens

Targets:
1. [this protein] destabilizes CD3D by polyubiquitination. PMID 11724934
2. [this protein] destabilizes GPI by polyubiquitination. PMID 24810856
3. [this protein] destabilizes MFN1 by polyubiquitination. PMID 23427266
4. [this protein] destabilizes MFN2 by polyubiquitination. PMID 23427266
5. [this protein] destabilizes SERPINI1 by polyubiquitination. PMID 21507957
6. [this protein] down-regulates the activity of UBL4A by polyubiquitination at Lys48. PMID 24424410
7. [this protein] destabilizes APOB by ubiquitination. PMID 33591966
8. [this protein] destabilizes HMGCR by ubiquitination. PMID 25003069
9. [this protein] destabilizes INSIG1 by ubiquitination. PMID 25003069

Regulator: AMFR
Identifier: Q9UKV5
Protein name: E3 ubiquitin-protein ligase AMFR